Pathway figure: Pre-existing chromatin features and damage-induced histone modifications regulate the DNA repair pathways
Paper: The Role of Histone Lysine Methylation in the Response of Mammalian Cells to Ionizing Radiation. Elena Di Nisio, et al. Front Genet. 2021;12:639602. PMC8042281, F1
Text mining of the figure suggests these Homo sapiens genes: KDM2B, KDM2A, SETMAR, KDM4A, EZH2, KDM3A, ME2, ME3, ME1, HDAC1, KDM6A, KDM6B, TAL1, KDM4B, KDM4D, KDM5A, H2AX, KDM5C, KMT5A, KMT5B, KMT5C

Caption: Pre-existing chromatin features and damage-induced histone modifications regulate the DNA repair pathways. The set of changes of HPTMs coordinately orchestrates the DDR around the damaged site, reorganizing chromatin structure in order to limit local transcription and to promote the DNA repair through the recruitment, the action and the retention of sensors, transducers and effectors of damage signaling cascade. In particular, methylation dynamics at different lysine residues, preferentially on H3 and H4 histone tails, regulate the response to DNA damage both temporally and spatially. Indeed, several histone methylation changes occur on H3K4, H3K9, H3K27, H3K36, H3K79, H4K16, H4K20, and H2AXK134 to aid in DNA damage repair. Lysine methylation is a highly dynamic histone modification owing to the interplay between KMTs (Lysine methyltransferases) and KDMs (Lysine demethylases). After the induction of genotoxic damage by ionizing radiation (IR), several KMTs and KDMs promote the formation of a chromatin landscape prone to DNA repair, acting in synergy or antagonistically to favor the HR and/or NHEJ pathway. Indeed, some demethylases and methyltransferases act at DSB sites, thus directly regulating the recruitment of DDR factors; the demethylase/methyltransferase activity of these epigenetic modifiers modulates the DDR not only through a direct role (non-dashed lines), but also indirectly (dashed lines) by regulating the expression of such DSB repair factors, acting at their promoter regions. The recruitment of some of these enzymes, including KDM5B, is specific and requires the presence of histone variant macroH2A1.1 and PARylation by PARP1. In other cases, such as KMT8, the recruitment arises thanks to the interaction with the histone variant macroH2A1.2 without PARylation; alternatively, the recruitment can take place thanks to reader domains which recognize specific histone marks (see also ). Created using BioRender.
